4-methyl-hexanoyl-ACP (cpd11499) in ModelSEED biochemistry

formula C18H33N2O8PRS, charge -1, mass 469.0

Formed in:
- NADPH + H+ + 4-methyl-trans-hex-2-enoyl-ACP <=> NADP + 4-methyl-hexanoyl-ACP (rxn05362, EC 1.3.1.0)
- NADH + H+ + 4-methyl-trans-hex-2-enoyl-ACP <=> NAD + 4-methyl-hexanoyl-ACP (rxn05433, EC 1.3.1.0)
Consumed in:
- Malonyl-acyl-carrierprotein- + 4-methyl-hexanoyl-ACP <=> CO2 + ACP + 6-methyl-3-oxo-octanoyl-ACP (rxn05363, EC 2.3.1.0)